Pathway figure: The JA biosynthetic pathway
Paper: Functional Diversification of Acyl-Coenzyme A Oxidases in Jasmonic Acid Biosynthesis and Action. Anthony L. Schilmiller, et al. Plant Physiol. 2007 Feb;143(2):812-824. PMC1803733, F1
Possible Homo sapiens genes, matched automatically to the figure's text: ABCD1

Caption: The JA biosynthetic pathway. Trienoic fatty acids (18:3 and 16:3) are converted within the chloroplast to OPDA and dinor-OPDA, respectively. These cyclopentenone intermediates are transported to the peroxisome by an ATP-binding cassette transporter (PXA1; also known as CTS or PED3) or by a PXA1-independent pathway (not shown) and then reduced by OPR3. The resulting cyclopentanone compounds (OPC8 and OPC6) are converted to their corresponding CoA derivatives by OPC-8:0-CoA ligase. Successive rounds of β-oxidation yield JA. The three core enzymes in the β-oxidation cascade are ACX, MFP, and KAT. LOX, Lipoxygenase; AOC, allene oxide cyclase; OPC6, 3-oxo-2-(2′-pentenyl)-cyclopentane-1-hexanoic acid; OPC4, 3-oxo-2-(2′-pentenyl)-cyclopentane-1-butyric acid; JA, (+)-7-iso-JA.
